LPS core biosynthesis in Escherichia coli

Class: Bacterial outer membrane biogenesis

Member: Lipopolysaccharide 1,2-glucosyltransferase, gene waaJ, UniProt Q9ZIT6, EC 2.4.1.58
  UDP-glucose + [lipopolysaccharide] = UDP + D-glucosyl-[lipopolysaccharide]. PMID:17090541, PMID:17631498
  Cofactors: Mg(2+)
  Location: Cell inner membrane
  Evidence for the pathway: experimental (PMID:17090541)
Member: Lipopolysaccharide core heptose(I) kinase WaaP, gene waaP, UniProt Q9R9D6, EC 2.7.1.235
  an L-alpha-D-Hep-(1->3)-L-alpha-D-Hep-(1->5)-[alpha-Kdo-(2->4)]-alpha-Kdo-(2->6)-lipid A + ATP = an L-alpha-D-Hep-(1->3)-4-O-phospho-L-alpha-D-Hep-(1->5)-[alpha-Kdo-(2->4)]-alpha-Kdo-(2->6)-lipid A + ADP + H(+) [RHEA:74087] PMID:11069912, PMID:9756860
  L-alpha-D-Hep-(1->3)-L-alpha-D-Hep-(1->5)-[alpha-Kdo-(2->4)]-alpha-Kdo-(2->6)-lipid A (E. coli) + ATP = L-alpha-D-Hep-(1->3)-4-O-phospho-L-alpha-D-Hep-(1->5)-[alpha-Kdo-(2->4)]-alpha-Kdo-(2->6)-lipid A (E. coli) + ADP + H(+) [RHEA:74091] PMID:11069912, PMID:9756860
  Cofactors: Mg(2+)
  Location: Cell inner membrane; Peripheral membrane protein; Cytoplasmic side
  Evidence for the pathway: experimental (PMID:11069912, PMID:9756860)
Member: Lipopolysaccharide heptosyltransferase 3, gene waaQ, UniProt Q9R9D5, EC 2.4.99.25
  an L-alpha-D-Hep-(1->3)-4-O-phospho-L-alpha-D-Hep-(1->5)-[alpha-Kdo-(2->4)]-alpha-Kdo-(2->6)-lipid A + ADP-L-glycero-beta-D-manno-heptose = an L-alpha-D-Hep-(1->7)-L-alpha-D-Hep-(1->3)-4-O-phospho-L-alpha-D-Hep-(1->5)-[alpha-Kdo-(2->4)]-alpha-Kdo-(2->6)-lipid A + ADP + H(+) [RHEA:74095] PMID:9756860
  L-alpha-D-Hep-(1->3)-4-O-phospho-L-alpha-D-Hep-(1->5)-[alpha-Kdo-(2->4)]-alpha-Kdo-(2->6)-lipid A (E. coli) + ADP-L-glycero-beta-D-manno-heptose = L-alpha-D-Hep-(1->7)-L-alpha-D-Hep-(1->3)-4-O-phospho-L-alpha-D-Hep-(1->5)-[alpha-Kdo-(2->4)]-alpha-Kdo-(2->6)-lipid A (E. coli) + ADP + H(+) [RHEA:74099] PMID:9756860
  Evidence for the pathway: experimental (PMID:9756860)
Member: Lipopolysaccharide core heptose(II) kinase WaaY, gene waaY, UniProt Q9ZIS7, EC 2.7.1.-
  alpha-D-Glc-(1->3)-[L-alpha-D-Hep-(1->7)]-L-alpha-D-Hep-(1->3)-4-O-PO3(2-)-L-alpha-D-Hep-(1->5)-[alpha-Kdo-(2->4)]-alpha-Kdo-(2->6)-lipid A + ATP = alpha-D-Glc-(1->3)-[L-alpha-D-Hep-(1->7)]-4-O-PO3(2-)-L-alpha-D-Hep-(1->3)-4-O-PO3(2-)-L-alpha-D-Hep-(1->5)-[alpha-Kdo-(2->4)]-alpha-Kdo-(2->6)-lipid A + ADP + H(+) [RHEA:29931] PMID:9756860
  Function: Kinase involved in the biosynthesis of the core oligosaccharide region of lipopolysaccharide (LPS) (PubMed:9756860). Catalyzes the phosphorylation of the second heptose unit (HepII) of the inner core (PubMed:9756860).
  Evidence for the pathway: experimental (PMID:9756860)
